Organism: Salmonella typhi

Sub-pathway: precorrin-2 from uroporphyrinogen III
Step 1 of 1: Siroheme synthase, gene cysG (STY4319), UniProt Q8Z201, EC 2.1.1.107, 1.3.1.76, 4.99.1.4
  uroporphyrinogen III + 2 S-adenosyl-L-methionine = precorrin-2 + 2 S-adenosyl-L-homocysteine + H(+) [RHEA:32459]
  precorrin-2 + NAD(+) = sirohydrochlorin + NADH + 2 H(+) [RHEA:15613]
  siroheme + 2 H(+) = sirohydrochlorin + Fe(2+) [RHEA:24360]
  Function: Multifunctional enzyme that catalyzes the SAM-dependent methylations of uroporphyrinogen III at position C-2 and C-7 to form precorrin-2 via precorrin-1. Then it catalyzes the NAD-dependent ring dehydrogenation of precorrin-2 to yield sirohydrochlorin. Finally, it catalyzes the ferrochelation of sirohydrochlorin to yield siroheme.
  Evidence for the pathway: by sequence model

Sub-pathway: sirohydrochlorin from precorrin-2
Step 1 of 1: Siroheme synthase, gene cysG (STY4319), UniProt Q8Z201, EC 2.1.1.107, 1.3.1.76, 4.99.1.4
  uroporphyrinogen III + 2 S-adenosyl-L-methionine = precorrin-2 + 2 S-adenosyl-L-homocysteine + H(+) [RHEA:32459]
  precorrin-2 + NAD(+) = sirohydrochlorin + NADH + 2 H(+) [RHEA:15613]
  siroheme + 2 H(+) = sirohydrochlorin + Fe(2+) [RHEA:24360]
  Evidence for the pathway: by sequence model

Sub-pathway: siroheme from sirohydrochlorin
Step 1 of 1: Siroheme synthase, gene cysG (STY4319), UniProt Q8Z201, EC 2.1.1.107, 1.3.1.76, 4.99.1.4
  uroporphyrinogen III + 2 S-adenosyl-L-methionine = precorrin-2 + 2 S-adenosyl-L-homocysteine + H(+) [RHEA:32459]
  precorrin-2 + NAD(+) = sirohydrochlorin + NADH + 2 H(+) [RHEA:15613]
  siroheme + 2 H(+) = sirohydrochlorin + Fe(2+) [RHEA:24360]
  Evidence for the pathway: by sequence model

Pathway: siroheme biosynthesis (porphyrin-containing compound metabolism) in Salmonella typhi.
